Novobiocin biosynthesis in Streptomyces niveus (Streptomyces spheroides)

Class: Antibiotic biosynthesis

Member: Probable prephenate dehydrogenase NovF, gene novF, UniProt Q9L9G2, EC 1.3.1.12
  prephenate + NAD(+) = 3-(4-hydroxyphenyl)pyruvate + CO2 + NADH [RHEA:13869]
Member: Novobiocin biosynthesis protein H, gene novH, UniProt Q9L9G0, EC 6.-.-.-
  Function: Together with NovI, involved in the formation of a beta-OH-Tyr intermediate in the novobiocin biosynthesis pathway, an aminocoumarin family antibiotic that targets bacterial DNA gyrases. The ATP-dependent AMP-binding region activates L-Tyr as L-tyrosyl-AMP and then transfers the L-tyrosyl group to the acyl carrier domain through thioester formation to form a tyrosyl-S intermediate that is covalently tethered to NovH (L-Tyr-S-NovH).
  Evidence for the pathway: experimental (PMID:11325587)
Member: Cytochrome P450 NovI, gene novI, UniProt Q9L9F9, EC 1.14.-.-
  Cofactors: heme
  Function: Together with NovH, involved in the formation of a beta-OH-Tyr intermediate in the novobiocin biosynthesis pathway, an aminocoumarin family antibiotic that targets bacterial DNA gyrases. Acts as a cytochrome P450-type monooxygenase with specificity for the tyrosyl-S-NovH acyl enzyme (L-Tyr-S-NovH) to form the beta-OH-Tyr intermediate (L-beta-OH-Tyr-S-NovH).
  Evidence for the pathway: experimental (PMID:11325587)
Member: Short-chain reductase protein NovJ, gene novJ, UniProt Q9L9F8, EC 1.1.1.-
  Function: Catalytic subunit of the NovJ(2)K(2) heterotetramer that catalyzes the NADPH-dependent reduction of the tyrosyl moiety of L-beta-OH-Tyr-S-NovH intermediate to yield the tethered beta-ketotyrosyl-S-NovH in the novobiocin biosynthesis pathway. Novobiocin is an aminocoumarin family antibiotic that targets bacterial DNA gyrases.
  Evidence for the pathway: experimental (PMID:16171397)
Member: Short-chain dehydrogenase/reductase family member NovK, gene novK, UniProt Q9L9F7
  Function: Non-catalytic subunit of the NovJ(2)K(2) heterotetramer that catalyzes the NADPH-dependent reduction of the tyrosyl moiety of L-beta-OH-Tyr-S-NovH intermediate to yield the tethered beta-ketotyrosyl-S-NovH in the novobiocin biosynthesis pathway. Novobiocin is an aminocoumarin family antibiotic that targets bacterial DNA gyrases.
  Evidence for the pathway: experimental (PMID:16171397)
Member: 8-demethylnovobiocic acid synthase, gene novL, UniProt Q9L9F6, EC 6.3.1.15
  3-amino-4,7-dihydroxycoumarin + 3-dimethylallyl-4-hydroxybenzoate + ATP = 8-desmethylnovobiocic acid + AMP + diphosphate [RHEA:36699] PMID:10801869
  Cofactors: Mg(2+), Mn(2+)
  Function: Catalyzes the formation of an amide bond between 3-dimethylallyl-4-hydroxybenzoate (ring A of novobiocin) and 3-amino-4,7-dihydroxycoumarin (ring B of novobiocin) in an ATP-dependent reaction in the novobiocin biosynthesis pathway. Novobiocin is an aminocoumarin family antibiotic that targets bacterial DNA gyrases.
  Evidence for the pathway: experimental (PMID:10801869)
Member: L-demethylnoviosyl transferase, gene novM, UniProt Q9L9F5, EC 2.4.1.302
  dTDP-4-O-demethyl-beta-L-noviose + novobiocic acid = desmethyldescarbamoylnovobiocin + dTDP + H(+) [RHEA:36695] PMID:12680772
  Regulation: Inhibited by TDP-L-rhamnose, the sugar donor that most closely structurally resembles the natural substrate dTDP-beta-L-noviose.
  Function: Catalyzes the transfer of L-noviose from dTDP-4-O-demethyl-beta-L-noviose to the phenolic oxygen of novobiocic acid, creating the full ABC ring system in the novobiocin biosynthesis pathway. Novobiocin is an aminocoumarin family antibiotic that targets bacterial DNA gyrases. Also shows activity with variant coumarin aglycones, suggesting it may be a promiscuous catalyst for noviosylation of a range of planar scaffolds. Does not show activity with TDP-L-rhamnose.
  Evidence for the pathway: experimental (PMID:12680772)
Member: Decarbamoylnovobiocin carbamoyltransferase, gene novN, UniProt Q9L9F4, EC 2.1.3.12
  descarbamoylnovobiocin + carbamoyl phosphate = novobiocin + phosphate [RHEA:36659] PMID:14694473
  Function: Carbamoyltransferase that mediates 3'-carbamoylation of the noviosyl ring to produce novobiocin, the final step in the novobiocin biosynthesis pathway. Novobiocincin is an aminocoumarin family antibiotic that targets bacterial DNA gyrases.
  Evidence for the pathway: experimental (PMID:14694473)
Member: 8-demethylnovobiocic acid C(8)-methyltransferase, gene novO, UniProt Q9L9F3, EC 2.1.1.284
  8-desmethylnovobiocic acid + S-adenosyl-L-methionine = novobiocic acid + S-adenosyl-L-homocysteine + H(+) [RHEA:36651] PMID:16274243
  Evidence for the pathway: experimental (PMID:16274243)
Member: Demethyldecarbamoylnovobiocin O-methyltransferase, gene novP, UniProt Q9L9F2, EC 2.1.1.285
  desmethyldescarbamoylnovobiocin + S-adenosyl-L-methionine = descarbamoylnovobiocin + S-adenosyl-L-homocysteine + H(+) [RHEA:36655] PMID:14694473
  Cofactors: Mg(2+)
  Function: S-adenosyl-L-methionine-dependent O-methyltransferase that methylates at 4-OH of the noviose moiety, the penultimate step in the novobiocin biosynthesis pathway. Novobiocin is an aminocoumarin family antibiotic that targets bacterial DNA gyrases.
  Evidence for the pathway: experimental (PMID:14694473)
Member: 4-hydroxyphenylpyruvate 3-dimethylallyltransferase, gene novQ, UniProt Q9L9F1, EC 2.5.1.111
  3-(4-hydroxyphenyl)pyruvate + dimethylallyl diphosphate = 3-dimethylallyl-4-hydroxyphenylpyruvate + diphosphate [RHEA:37055] PMID:19557032
  Location: Cytoplasm
Member: Decarboxylase NovR, gene novR, UniProt Q9L9F0, EC 4.1.-.-
  Function: May mediate the 2 consecutive oxidative decarboxylation steps in the biosynthesis of the prenylated hydroxybenzoic acid moiety of novobiocin, an aminocoumarin family antibiotic that targets bacterial DNA gyrases.
Member: dTDP-4-keto-6-deoxy-D-glucose reductase, gene novS, UniProt Q9L9E9, EC 1.1.1.-
  Cofactors: Mg(2+)
  Function: Reduces the product formed from the reaction of NovW with dTDP-4-keto-6-deoxy-D-glucose to result in dTDP-5-methyl-L-rhamnose in the novobiocin biosynthesis pathway, an aminocoumarin family antibiotic that targets bacterial DNA gyrases.
  Evidence for the pathway: experimental (PMID:15752721)
Member: dTDP-glucose 4,6-dehydratase, gene novT, UniProt Q9L9E8, EC 4.2.1.46
  dTDP-alpha-D-glucose = dTDP-4-dehydro-6-deoxy-alpha-D-glucose + H2O [RHEA:17221]
  Cofactors: NAD(+)
  Function: dTDP-glucose 4,6-dehydratase involved in the generation of the deoxysugar in the novobiocin biosynthesis pathway, an aminocoumarin family antibiotic that targets bacterial DNA gyrases.
Member: C-methyltransferase NovU, gene novU, UniProt Q9L9E7, EC 2.1.1.-
  Function: C-methyltransferase that acts together with NovW to catalyze the formation of dTDP-4-keto-6-deoxy-5-C-methyl-L-lyxo-hexose from dTDP-4-keto-6-deoxy-D-glucose in the novobiocin biosynthesis pathway, an aminocoumarin family antibiotic that targets bacterial DNA gyrases.
  Evidence for the pathway: experimental (PMID:15752721, PMID:16514445)
Member: Glucose-1-phosphate thymidylyltransferase, gene novV, UniProt Q9L9E6, EC 2.7.7.24
  dTTP + alpha-D-glucose 1-phosphate + H(+) = dTDP-alpha-D-glucose + diphosphate [RHEA:15225]
  Cofactors: Mg(2+)
  Function: Catalyzes the formation of dTDP-glucose, from dTTP and glucose 1-phosphate in the novobiocin biosynthesis pathway, an aminocoumarin family antibiotic that targets bacterial DNA gyrases.
Member: dTDP-4-dehydrorhamnose 3-epimerase, gene novW, UniProt Q9L9E5, EC 5.1.3.-
  Function: dTDP-6-deoxy-D-xylo-4-hexulose 3-epimerase that acts together with NovU to catalyze the formation of dTDP-4-keto-6-deoxy-5-C-methyl-L-lyxo-hexose from dTDP-4-keto-6-deoxy-D-glucose in the novobiocin biosynthesis pathway, an aminocoumarin family antibiotic that targets bacterial DNA gyrases.
  Evidence for the pathway: experimental (PMID:15752721)
